# Vosaroxin (USAN)
KEGG drug D08024
Also called: Voreloxin

Properties
  Formula: C18H19N5O4S
  Exact mass: 401.1158
  Mol weight: 401.44

Efficacy
  Antineoplastic, Topoisomerase II inhibitor

Targets
  TOP2

Class
  Antineoplastic
  DG01529  Topoisomerase inhibitor
  DG01527  Topoisomerase II inhibitor

Classification
  Anatomical Therapeutic Chemical (ATC) classification > L ANTINEOPLASTIC AND IMMUNOMODULATING AGENTS > L01 ANTINEOPLASTIC AGENTS > L01X OTHER ANTINEOPLASTIC AGENTS > L01XX Other antineoplastic agents > L01XX53 Vosaroxin
  Drug groups > Antineoplastic > DG01529  Topoisomerase inhibitor > DG01527  Topoisomerase II inhibitor
  Target-based classification of drugs > Enzymes > Isomerases (EC5) > DNA topoisomerase > TOP2

Comment
  Name previously used: Voreloxin
  ATC code: L01XX53

Cross-references
  CAS: 175414-77-4
  PubChem: 96024717
  LigandBox: D08024
